# probable periplasmic polyamine binding protein (PA0295)

Organism: Pseudomonas aeruginosa PAO1
Location: Periplasmic
General function: polyamine transport
Specific function: polyamine binding